Organism: Pseudomonas syringae pv. syringae (strain B728a)

Member: Phosphomethylpyrimidine synthase, gene thiC (Psyr_0544), UniProt Q4ZZ08, EC 4.1.99.17
  5-amino-1-(5-phospho-beta-D-ribosyl)imidazole + S-adenosyl-L-methionine = 4-amino-2-methyl-5-(phosphooxymethyl)pyrimidine + CO + 5'-deoxyadenosine + formate + L-methionine + 3 H(+) [RHEA:24840]
  Cofactors: [4Fe-4S] cluster
  Evidence for the pathway: by sequence model
Member: Thiazole synthase, gene thiG (Psyr_4740), UniProt Q4ZM55, EC 2.8.1.10
  [ThiS sulfur-carrier protein]-C-terminal-Gly-aminoethanethioate + 2-iminoacetate + 1-deoxy-D-xylulose 5-phosphate = [ThiS sulfur-carrier protein]-C-terminal Gly-Gly + 2-[(2R,5Z)-2-carboxy-4-methylthiazol-5(2H)-ylidene]ethyl phosphate + 2 H2O + H(+) [RHEA:26297]
  Location: Cytoplasm
  Evidence for the pathway: by sequence model
Member: tRNA sulfurtransferase, gene thiI (Psyr_4816), UniProt Q4ZLX9, EC 2.8.1.4
  [ThiI sulfur-carrier protein]-S-sulfanyl-L-cysteine + a uridine in tRNA + 2 reduced [2Fe-2S]-[ferredoxin] + ATP + H(+) = [ThiI sulfur-carrier protein]-L-cysteine + a 4-thiouridine in tRNA + 2 oxidized [2Fe-2S]-[ferredoxin] + AMP + diphosphate [RHEA:24176]
  [ThiS sulfur-carrier protein]-C-terminal Gly-Gly-AMP + S-sulfanyl-L-cysteinyl-[cysteine desulfurase] + AH2 = [ThiS sulfur-carrier protein]-C-terminal-Gly-aminoethanethioate + L-cysteinyl-[cysteine desulfurase] + A + AMP + 2 H(+) [RHEA:43340]
  Location: Cytoplasm
  Evidence for the pathway: by sequence model

Sub-pathway: thiamine phosphate from 4-amino-2-methyl-5-diphosphomethylpyrimidine and 4-methyl-5-(2-phosphoethyl)-thiazole
Step 1 of 1: Thiamine-phosphate synthase, gene thiE (Psyr_4341), UniProt Q4ZNA1, EC 2.5.1.3
  2-[(2R,5Z)-2-carboxy-4-methylthiazol-5(2H)-ylidene]ethyl phosphate + 4-amino-2-methyl-5-(diphosphooxymethyl)pyrimidine + 2 H(+) = thiamine phosphate + CO2 + diphosphate [RHEA:47844]
  2-(2-carboxy-4-methylthiazol-5-yl)ethyl phosphate + 4-amino-2-methyl-5-(diphosphooxymethyl)pyrimidine + 2 H(+) = thiamine phosphate + CO2 + diphosphate [RHEA:47848]
  4-methyl-5-(2-phosphooxyethyl)-thiazole + 4-amino-2-methyl-5-(diphosphooxymethyl)pyrimidine + H(+) = thiamine phosphate + diphosphate [RHEA:22328]
  Cofactors: Mg(2+)
  Evidence for the pathway: by sequence model

Pathway: thiamine diphosphate biosynthesis (cofactor biosynthesis) in Pseudomonas syringae pv. syringae (strain B728a).
